Pathway: phosphatidylethanolamine biosynthesis
Organism: Plasmodium falciparum

Class: Phospholipid metabolism

Sub-pathway: phosphatidylethanolamine from CDP-diacylglycerol
Step 2 of 2: Phosphatidylserine decarboxylase proenzyme, UniProt Q9GPP8, EC 4.1.1.65
  a 1,2-diacyl-sn-glycero-3-phospho-L-serine + H(+) = a 1,2-diacyl-sn-glycero-3-phosphoethanolamine + CO2 [RHEA:20828] PMID:14651609
  Cofactors: pyruvate
  Location: Endoplasmic reticulum membrane; Single-pass membrane protein
  Function: Catalyzes the formation of phosphatidylethanolamine (PtdEtn) from phosphatidylserine (PtdSer). Plays a central role in phospholipid metabolism and in the interorganelle trafficking of phosphatidylserine.
  Evidence for the pathway: curator inference (PMID:14651609)
